peptidylproline (omega=0) (Homo sapiens): relations recorded in HumanCyc
These relations were computed from reaction records, so a cited paper may support only one of the underlying steps.

peptidylproline (omega=0) is produced from peptidylproline (omega=180).